Olmesartan Medoxomil
Mesocricetus auratus, Comparative Toxicogenomics Database, MeSH D000068557

Interactions in context:
- Olmesartan Medoxomil inhibits the reaction [Fluorouracil results in increased expression of ACE2 mRNA] (PMID 30125396)
- Olmesartan Medoxomil inhibits the reaction [Fluorouracil results in increased expression of DUSP1 mRNA] (PMID 30125396)
- Olmesartan Medoxomil inhibits the reaction [Fluorouracil results in increased expression of FGF2 protein] (PMID 30125396)
- Olmesartan Medoxomil inhibits the reaction [Fluorouracil results in increased expression of IL10 protein] (PMID 30125396)
- Olmesartan Medoxomil inhibits the reaction [Fluorouracil results in increased expression of IL1B mRNA] (PMID 30125396)
- Olmesartan Medoxomil inhibits the reaction [Fluorouracil results in increased expression of IL1B protein] (PMID 30125396)
- Olmesartan Medoxomil inhibits the reaction [Fluorouracil results in increased expression of MAPK1 protein] (PMID 30125396)
- Olmesartan Medoxomil inhibits the reaction [Fluorouracil results in increased expression of MAPK3 protein] (PMID 30125396)
- Olmesartan Medoxomil inhibits the reaction [Fluorouracil results in increased expression of MIF protein] (PMID 30125396)
- Olmesartan Medoxomil inhibits the reaction [Fluorouracil results in increased activity of MPO protein] (PMID 30125396)
- Olmesartan Medoxomil inhibits the reaction [Fluorouracil results in increased expression of NOS2 protein] (PMID 30125396)
- Olmesartan Medoxomil inhibits the reaction [Fluorouracil results in increased expression of RELA mRNA] (PMID 30125396)
- Olmesartan Medoxomil inhibits the reaction [Fluorouracil results in increased expression of TGFB1 protein] (PMID 30125396)
- Olmesartan Medoxomil inhibits the reaction [Fluorouracil results in increased expression of TNF mRNA] (PMID 30125396)
- Olmesartan Medoxomil inhibits the reaction [Fluorouracil results in increased expression of TNF protein] (PMID 30125396)

Effects on cell and tissue processes:
- Olmesartan Medoxomil inhibits the reaction [Fluorouracil results in increased positive regulation of inflammatory response], in Mouth (PMID 30125396)
